hemopoiesis enabled by crlf3 Drer
GO-CAM causal activity model. Organism: Danio rerio.
Gene products: crlf3

Activities:
1. activity of crlf3 [mutant phenotype: PMID 35795682]
   is causally upstream of or within primitive hemopoiesis [mutant phenotype: PMID 35795682]
2. activity of crlf3 [mutant phenotype: PMID 35795682]
   is causally upstream of or within definitive hemopoiesis [mutant phenotype: PMID 35795682]